TGF-beta-3-TGFR complex
Organism: Homo sapiens
Complex Portal accession: CPX-2544
Also called: TGF-beta-3 signaling complex
Assembly: Heterohexamer

Cytokine-receptor complex that plays an important role in embryogenesis, tissue development, cell proliferation, differentiation and maturation, immune regulation and carcinogenesis. Binding of TGFB3 (CPX-606) to its receptor subunits results in the phosphorylation of TGFBR1 on Thr-185 and Thr-186 by the constitutively active TGFBR2. Activated TGFBR1 phosphorylates SMAD2 (Q15796) which dissociates from the receptor and activates the canonical SMAD-dependent TGF-beta signaling cascade.

Properties: Complex assembly is sequential and cooperative, starting with TGFB3:TGFR2 followed by addition of TGFR1. TGFR2 binds with high affinity and is responsible for cooperative recruitment and transphosphorylation of its low-affinity TGFR1 partner. Molecular weight = 78 kDa. Buried surface TGFB3 dimer:TGFR1 = approx. 1338 A2, TGFB3 monomer:TGFR2 = approx. 920 A2.

Gene Ontology: protein serine/threonine kinase activity (GO:0004674); ATP binding (GO:0005524); transforming growth factor beta receptor signaling pathway (GO:0007179); transforming growth factor beta1-type II receptor-type I receptor complex (GO:0070021); SMAD binding (GO:0046332); transforming growth factor beta receptor activity, type I (GO:0005025); plasma membrane (GO:0005886)

Components:
TGFB3 processed chain (Transforming growth factor beta-3 proprotein, UniProt P10600-PRO_0000033797), 2 copies
TGFBR1 (TGF-beta receptor type-1, UniProt P36897), 2 copies
TGFBR2 (TGF-beta receptor type-2, UniProt P37173), 2 copies

Disease: Cancer [MONDO:0004992]: a malignant neoplasm in which new abnormal tissue grow by excessive cellular division and proliferation more rapidly than normal and continues to grow after the stimuli that initiated the new growth cease. TGFbeta acts as tumor suppressor in normal epithelium inhibiting cell proliferation and induces apoptosis. In later stages of tumor progression TGF-beta signaling has pro-oncogenic function.; Loeys-Dietz syndrome [MONDO:0018954]: autosomal dominant syndrome characterized by the association of aortic aneurysms, hypertelorism (widely spaced eyes), cleft palate and/or bifid uvula and generalized arterial tortuosity. Other findings include craniosynostosis, exotropy, micrognathia and retrognathia, structural brain abnormalities, intellectual deficit, congenital heart disease, translucent skin, joint hyperlaxity and aneurysm with dissection throughout the arterial tree.
EC: 2.7.11.30
Rhea reactions: RHEA:44880, RHEA:18673
PDB structures: 1ktz, 3eo1, 1tgj, 1tgk
Evidence: physical interaction evidence used in manual assertion (ECO:0000353); wwpdb:2pjy
References: PMID 18243111, PMID 22943793, PMID 8819159, PMID 11850637, PMID 19073914, PMID 1333888, PMID 9389648